# FLT4 (fms related receptor tyrosine kinase 4)

Organism: Homo sapiens
Source: iPTMnet

Substrates (phosphorylation sites) (3):
- FLT4 (fms related receptor tyrosine kinase 4): Y1230 (neXtProt); Y1231 (neXtProt); Y1265 (neXtProt); Y1333 (neXtProt); Y1337 (neXtProt); Y1363 (neXtProt); Y1230 (SIGNOR); Y1231 (SIGNOR); Y1265 (SIGNOR); Y1333 (SIGNOR); Y1337 (SIGNOR); Y1363 (SIGNOR); Y1063 (UniProt); Y1068 (UniProt); Y1230 (UniProt); Y1231 (UniProt); Y1265 (UniProt); Y1333 (UniProt); Y1337 (UniProt); Y1363 (UniProt); PMID 12881528, 16076871
- RPS6KA3 (ribosomal protein S6 kinase A3): Y707 (SIGNOR); PMID 12601080
- SHC1 (SHC adaptor protein 1): Y349 (SIGNOR); Y350 (SIGNOR); Y427 (SIGNOR); PMID 9927207
